MNXR159982: Long O-antigen consisting of 25 repeat units group O:48 to lipopolysaccharide ligase

Reaction: Periplasmic lipopolysaccharide group O:48 with a long O antigen polysaccharide (MNXM1092147) + undecaprenyl diphosphate (MNXM1364680) = Periplasmic O antigen group O:48 polysaccharide with a long chain length (25 repeat units) (MNXM1092355) + Core oligosaccharide lipid A (MNXM47647)
Not balanced or not checked.
Compounds:
- Periplasmic lipopolysaccharide group O:48 with a long O antigen polysaccharide (MNXM1092147; biggM:LPS48__L)
- undecaprenyl diphosphate (MNXM1364680; chebi:53042), C55H92O7P2, charge 0, SMILES CC(C)=CCCC(C)=CCCC(C)=CCCC(C)=CCCC(C)=CCCC(C)=CCCC(C)=CCCC(C)=CCCC(C)=CCCC(C)=CCCC(C)=CCOP(=O)(O)OP(=O)(O)O
- Periplasmic O antigen group O:48 polysaccharide with a long chain length (25 repeat units) (MNXM1092355; biggM:OA48__L)
- Core oligosaccharide lipid A (MNXM47647; biggM:colipa), C176H307N2O100P4, charge -7, SMILES CCCCCCCCCCCCCC(=O)OC(CCCCCCCCCCC)CC(=O)OC1C(NC(=O)CC(CCCCCCCCCCC)OC(=O)CCCCCCCCCCC)C(OCC2OC(OP(=O)([O-])O)C(NC(=O)CC(O)CCCCCCCCCCC)C(OC(=O)CC(O)CCCCCCCCCCC)C2O)OC(COC2(C(=O)[O-])CC(OC3(C(=O)[O-])CC(OC4(C(=O)[O-])CC(O)C(O)C(C(O)CO)O4)C(OC4OC(C)C(O)C(O)C4O)C(C(O)CO)O3)C(OC3OC(C(O)CO)C(OP(=O)([O-])O)C(OC4OC(C(O)COC5OC(C(O)CO)C(O)C(O)C5O)C(OP(=O)([O-])O)C(OC5OC(COC6OC(CO)C(O)C(O)C6O)C(O)C(OC6OC(CO)C(O)C(O)C6OC6OC(COC7OC(C(O)CO)C(O)C(O)C7O)C(O)C(O)C6O)C5O)C4O)C3O)C(C(O)CO)O2)C1OP(=O)([O-])O

The same reaction in each source database:
- BiGG OA48LL (Long O-antigen consisting of 25 repeat units group O:48 to lipopolysaccharide ligase): H+ + Undecaprenyl diphosphate + Periplasmic lipopolysaccharide group O:48 with a long O antigen polysaccharide = Core oligosaccharide lipid A + Periplasmic O antigen group O:48 polysaccharide with a long chain length (25 repeat units)
